Heme O biosynthesis in Paraburkholderia xenovorans (strain LB400)

Class: Porphyrin-containing compound metabolism

Sub-pathway: heme O from protoheme
Step 1 of 1: Protoheme IX farnesyltransferase, gene ctaB (Bxeno_A0300), UniProt Q146A1, EC 2.5.1.141
  heme b + (2E,6E)-farnesyl diphosphate + H2O = Fe(II)-heme o + diphosphate [RHEA:28070]
  Location: Cell inner membrane; Multi-pass membrane protein
  Function: Converts heme B (protoheme IX) to heme O by substitution of the vinyl group on carbon 2 of heme B porphyrin ring with a hydroxyethyl farnesyl side group.
  Evidence for the pathway: by sequence model
